6-O-indol-3-ylacetyl-beta-D-glucose (cpd27277) in ModelSEED biochemistry

formula C16H19NO7, charge 0, mass 337.0; SMILES O=C(Cc1c[nH]c2ccccc12)OC[C@H]1O[C@@H](O)[C@H](O)[C@@H](O)[C@@H]1O; InChIKey DKHLXGMLDJKOFU-YMILTQATSA-N

Synonyms: 6-O-(indol-3-ylacetyl)-beta-D-glucose; indole-3-acetyl-beta-6-D-glucose

MetaCyc INDOLE-3-ACETYL-BETA-6-D-GLUCOSE

Formed in:
- Indole-3-acetyl-beta-1-D-glucose <=> 6-O-indol-3-ylacetyl-beta-D-glucose (rxn23834)
Consumed in:
- H2O + 6-O-indol-3-ylacetyl-beta-D-glucose => H+ + beta-D-Glucose + Indoleacetate (rxn23835, EC 3.1.-.-)
- H2O + 6-O-indol-3-ylacetyl-beta-D-glucose => D-Glucose + H+ + Indoleacetate (rxn40759)